MNXR97057: Cytidylate kinase (dCMP)(GTP)

Reaction: GDP (MNXM1103285) + dCDP (MNXM411) = GTP (MNXM1103553) + dCMP (MNXM266)
Mass and charge balanced.
Compounds:
- GDP (MNXM1103285; chebi:58189), C10H12N5O11P2, charge -3, SMILES NC1=NC2=C(N=CN2[C@@H]2O[C@H](COP(=O)([O-])OP(=O)([O-])[O-])[C@@H](O)[C@H]2O)C(=O)N1
- dCDP (MNXM411; chebi:58593), C9H12N3O10P2, charge -3, SMILES NC1=NC(=O)N([C@H]2C[C@H](O)[C@@H](COP(=O)([O-])OP(=O)([O-])[O-])O2)C=C1
- GTP (MNXM1103553; chebi:37565), C10H12N5O14P3, charge -4, SMILES NC1=NC2=C(N=CN2[C@@H]2O[C@H](COP(=O)([O-])OP(=O)([O-])OP(=O)([O-])[O-])[C@@H](O)[C@H]2O)C(=O)N1
- dCMP (MNXM266; chebi:57566), C9H12N3O7P, charge -2, SMILES NC1=NC(=O)N([C@H]2C[C@H](O)[C@@H](COP(=O)([O-])[O-])O2)C=C1

The same reaction in each source database:
- BiGG CYTK4 (Cytidylate kinase (dCMP)(GTP)): DCDP C9H12N3O10P2 + GDP C10H12N5O11P2 = DCMP C9H12N3O7P + GTP C10H12N5O14P3
- BiGG CYTK4n (Cytidylate kinase (dCMP,GTP),nuclear): DCDP C9H12N3O10P2 + GDP C10H12N5O11P2 = DCMP C9H12N3O7P + GTP C10H12N5O14P3
- VMH CYTK4: GTP + dCMP => GDP + dCDP
- VMH CYTK4n: dCMP + GTP => dCDP + GDP
